Interferon-inducible antiviral effectors
Interferon-inducible antiviral effectors. Anthony J. Sadler, et al. Nat Rev Immunol. ;8(7):559-568. PMC2522268, Figure 1

IFN action is mediated via three receptor complexes: heterodimers between IFNAR1 and IFNAR2 bind type I IFNs; IL10R2 associates with IFNLR1 to bind the three IFNλ; and a tetramer consisting of two IFNGR2 receptor chains with two IFNG1 receptor chains binds dimers of the type II IFNγ. Signal transduction is initiated by pre-associated Janus tyrosine kinases (JAK1 and TYK2), which phosphorylate the IFNAR1 receptor chain enabling recruitment and phosphorylation of the Signal Transducers and Activators of Transcription (STATs). STAT heterodimers associate with the IFN regulatory factor 9 (IRF9) forming the IFN-stimulated transcription factor (ISGF3), or STAT homodimers form the IFNγ activation factor (GAF). These complexes translocate to the nucleus to induce IFN-stimulated genes from ISRE or GAS promoter elements, for type I and III, or type II IFN responses, respectively. Divergences from this simplified signalling pathway occur, for instance, type I IFNs are reported to elicit STAT homodimers, and more complicated interplay, with activation of other STAT proteins, occurs than is shown here.

Possible Homo sapiens genes, matched automatically to the figure's text: IFNAR2, IFNGR2, JAK2, TYK2
